# LRAT, lecithin retinol acyltransferase (phosphatidylcholine--retinol O-acyltransferase) (Macaca mulatta)

Lipid-related gene in the LIPID MAPS Proteome Database (LMP014323). Gene ID 698871. UniProt F6ZN79.

Alternate names: lecithin retinol acyltransferase;
Map Location: chromosome:5
KEGG pathways: Retinol metabolism; Vitamin digestion and absorption
GO function: O-acyltransferase activity (IEA)
GO process: vitamin A metabolic process (IEA)
Domains: LRAT-like domain